MNXR197655: reaction in the MetaNetX namespace

Reaction: FMNH2 + 5-deoxy-dihydrokalafungin + O2 = FMN + Dihydrokalafungin dihydroquinone form + H2O
Mass and charge balanced.
Compounds:
- FMNH2 (MNXM1107623; chebi:57618), C17H21N4O9P, charge -2, SMILES CC1=C(C)C=C2C(=C1)NC1=C(NC(=O)NC1=O)N2C[C@H](O)[C@H](O)[C@H](O)COP(=O)([O-])[O-]
- 5-deoxy-dihydrokalafungin (MNXM730789; metacycM:CPD1A0-6112), C16H15O5, charge -1, SMILES C[C@H]1O[C@H](CC(=O)[O-])CC2=CC3=C(C(O)=CC=C3)C(O)=C21
- O2 (MNXM735438; chebi:15379), O2, charge 0, SMILES O=O
- FMN (MNXM1364148; chebi:58210), C17H18N4O9P, charge -3, SMILES CC1=C(C)C=C2C(=C1)N=C1C(=O)[N-]C(=O)N=C1N2C[C@H](O)[C@H](O)[C@H](O)COP(=O)([O-])[O-]
- Dihydrokalafungin dihydroquinone form (MNXM722966; chebi:81706), C16H16O6, charge 0, SMILES C[C@H]1O[C@H](CC(=O)O)CC2=C(O)C3=CC=CC(O)=C3C(O)=C21
- H2O (WATER; mnx:WATER), H2O, charge 0, SMILES [H]O[H]
EC numbers: 1.14.14

The same reaction in each source database:
- MetaCyc RXN-18114: 5-deoxy-dihydrokalafungin + dioxygen + FMNH2 => 22-[(1R,3S)-5,9,10-trihydroxy-1-methyl-1H,3H,4H-naphtho[2,3-c]pyran-3-yl]acetate + H2O + FMN + H+
